A biosynthetic gene cluster
Organism: Salinispora tropica CNB-440 (NCBI taxon 369723)
Biosynthetic class: saccharide; terpene
Locus: CP000667.1, positions 274055-275581
Annotation: completeness unknown, quality questionable, entry retired (Entry split over multiple genomic loci; Coordinates wrong).

Split over multiple genomic loci, coordinates wrong

Annotated genes
- Strop_2408: Lycopene beta and epsilon cyclase. PFAM: Lycopene beta and epsilon cyclase
- Strop_3244: spheroidene monooxygenase
- Strop_3245: GCN5-related N-acetyltransferase. PFAM: GCN5-related N-acetyltransferase
- Strop_3246: protein of unknown function DUF422. PFAM: protein of unknown function DUF422
- Strop_3247: glycosyl transferase, family 2. PFAM: glycosyl transferase, family 2
- Strop_3248: Phytoene dehydrogenase-related protein. TIGRFAM: Phytoene dehydrogenase-related protein; PFAM: amine oxidase; FAD dependent oxidoreductase
- Strop_3249: CDP-alcohol phosphatidyltransferase. PFAM: CDP-alcohol phosphatidyltransferase
- Strop_3250: 5,10-methylenetetrahydrofolate reductase. TIGRFAM: 5,10-methylenetetrahydrofolate reductase; PFAM: methylenetetrahydrofolate reductase
- Strop_3251: Polyprenyl synthetase. PFAM: Polyprenyl synthetase
- Strop_4437: regulatory protein, MerR. PFAM: regulatory protein, MerR
- Strop_4438: isopentenyl-diphosphate delta-isomerase. TIGRFAM: isopentenyl-diphosphate delta-isomerase, type 1; PFAM: NUDIX hydrolase
- Strop_4439: UDP-galactopyranose mutase. TIGRFAM: Phytoene dehydrogenase-related protein; PFAM: amine oxidase; FAD dependent oxidoreductase
- Strop_4440: Polyprenyl synthetase. PFAM: Polyprenyl synthetase
- Strop_4441: phytoene synthase. PFAM: Squalene/phytoene synthase

References: PMID 25329237

This cluster makes sioxanthin (MIBiG BGC0001087).

Compounds
- sioxanthin